# GEMM_RNA_motif regulon

Organism: Clostridium bolteae ATCC BAA-613
Source: RegPrecise 3
Regulator type: RNA regulatory element
Size: 4 genes in 4 operons
Method: comparative genomics reconstruction; positions are relative to the first gene's start codon

Regulated operons:
Operon CLOBOL_00697
  Element: GTAAATATTGGGGCA... at -138 (score 50.3)
  CLOBOL_00697: hypothetical protein
Operon CLOBOL_00226
  Element: AAAAAATAATTAGCA... at -182 (score 53.7)
  CLOBOL_00226: hypothetical protein
Operon CLOBOL_00225
  Element: AAAAAATAATTAGCA... at -394 (score 53.7)
  CLOBOL_00225: hypothetical protein
Operon NT01CX_2393
  Element: TATATTCAGGTAGCA... at -376 (score 34.5)
  NT01CX_2393 (CLOBOL_04793): hypothetical protein

Biological process: Second messenger response
Effector: Cyclic diguanylate
Regulator family: RF01051
Regulog: GEMM_RNA_motif - Clostridiaceae
